Sulfoquinovosyldiacylglycerol (1-(9Z)-octadecenoyl,2-hexadecanoyl, 18:1(9Z)/16:0) (cpd30556) in ModelSEED biochemistry

Formed in:
- Sulfoquinovosyldiacylglycerol (1-(9Z)-octadecenoyl,2-hexadecanoyl, 18:1(9Z)/16:0) [outside] <=> Sulfoquinovosyldiacylglycerol (1-(9Z)-octadecenoyl,2-hexadecanoyl, 18:1(9Z)/16:0) [inside] (rxn34408)
- UDP-6-sulfoquinovose + 1,2-Diacyl-sn-glycerol (1-(9Z)-octadecenoyl,2-hexadecanoyl, 18:1(9Z)/16:0) <=> UDP + H+ + Sulfoquinovosyldiacylglycerol (1-(9Z)-octadecenoyl,2-hexadecanoyl, 18:1(9Z)/16:0) (rxn35090)
Consumed in:
- coniferonyl-coa + Sulfoquinovosyldiacylglycerol (1-(9Z)-octadecenoyl,2-hexadecanoyl, 18:1(9Z)/16:0) <=> CoA + 2'-O-all-cis-5,9,12,15-octadecatetraenoyl-sulfoquinovosyldiacylglycerol (2'-18:4(5,9,12,15)/18:1(9Z)/16:0) (rxn35085)
- pinolenyl-coa + Sulfoquinovosyldiacylglycerol (1-(9Z)-octadecenoyl,2-hexadecanoyl, 18:1(9Z)/16:0) <=> CoA + 2'-O-all-cis-5,9,12-octadecatrienoyl-sulfoquinovosyldiacylglycerol (2'-18:3(5,9,12)/18:1(9Z)/16:0) (rxn35087)
- 4 NADPH + O2 + Oxidizedferredoxin + Sulfoquinovosyldiacylglycerol (1-(9Z)-octadecenoyl,2-hexadecanoyl, 18:1(9Z)/16:0) <=> 2 H2O + 4 NADP + Reducedferredoxin + Sulfoquinovosyldiacylglycerol (1-(9Z,12Z)-octadecadienoyl,2-hexadecanoyl, 18:2(9Z,12Z)/16:0) (rxn35092)